rab13 (ZFIN:ZDB-GENE-030826-30)
Organism: Danio rerio
Type: Gene Ontology causal activity model

Annotated activities:
- rab13 acts causally upstream of or within angiogenesis [PMID 21543326]